A human disease entry

Genes:
BCORL1 (BCL6 corepressor like 1)

Networks:
Epigenetic regulation by Polycomb complexes (nt06523)

This disease is Shukla-Vernon syndrome.
KEGG disease H02622
Category: Congenital malformation

Shukla-Vernon syndrome (SHUVER) is a new X-linked syndrome characterized by variable degrees of intellectual disability, seizures, behavioral abnormalities, and dysmorphisms. It has been reported that mutations in BCORL1 are associated with this disease. BCORL1, a transcriptional corepressor, is involved in negative gene regulation through associations with several protein complexes including class II histone deacetylases.

Classification:
Human diseases in ICD-11 classification > 20 Developmental anomalies > LD90  Conditions with disorders of intellectual development as a relevant clinical feature
Pathway-based classification of diseases > Cellular process > nt06523  Epigenetic regulation by Polycomb complexes

Cross-references:
ICD-11: LD90.Y
OMIM: 301029

References:
Schuurs-Hoeijmakers JH et al. Identification of pathogenic gene variants in small families with intellectually disabled siblings by exome sequencing. J Med Genet 50:802-11 (2013) doi:10.1136/jmedgenet-2013-101644
Shukla A et al. Variants in the transcriptional corepressor BCORL1 are associated with an X-linked disorder of intellectual disability, dysmorphic features, and behavioral  abnormalities. Am J Med Genet A 179:870-874 (2019) doi:10.1002/ajmg.a.61118
